Diagrammatic representation of a rodent taste bud and important components of the bitter transduction pathway
Immunocytochemical evidence for co-expression of Type III IP3 receptor with signaling components of bitter taste transduction. Tod R Clapp, et al. BMC Neurosci. 2001;2:6-6. PMC31433, F1

Diagrammatic representation of a rodent taste bud and important components of the bitter transduction pathway. (A) A typical taste bud consists of 50-100 taste receptor cells (TRCs) that extend from the basal lamina to the taste pore. Taste stimuli interact with taste receptors on the apical membrane, while nerve fibers form chemical synapses with the basolateral membrane. Basal cells (labeled B) along the margin of the taste bud are proliferative cells that give rise to taste receptor cells. (B) Bitter stimuli interact with T2R/TRB receptors located on the apical membrane. These receptors couple to a heterotrimeric G protein consisting of α-gustducin, β3, and γ13. Alpha gustducin activates phosphodiesterase (PDE), causing decreases in intracellular cAMP, while β3γ13 activates phospholipase C β2 (PLCβ2) to produce the second messengers inositol 1,4,5 trisphosphate (IP3) and diacylglycerol (DAG). The IP3 binds to receptors located on smooth endoplasmic reticulum, causing a release of Ca2+ into the cytosol. The purpose of this study was to identify the IP3 receptor isotype that is expressed in taste cells.
